EHD4 (Homo sapiens): relations recorded in Comparative Toxicogenomics Database
Pathway Commons computed the links between genes from records about chemicals. Many just mean that two genes share a chemical or a treatment in the cited papers.

EHD4 has its expression controlled by FGF2 [PMID 37664457]; NOG [PMID 27188386].
EHD4 is affected by (-)-demecolcine [PMID 23649840]; 17beta-estradiol [PMID 19484750, 31614463]; 2,2',4,4'-Tetrabromodiphenyl ether [PMID 31675489]; 2,3,7,8-tetrachlorodibenzodioxine [PMID 20106945, 21632981, 26238291, 34747641]; 4,4'-sulfonyldiphenol [PMID 34186270]; Delta(9)-tetrahydrocannabinol [PMID 29691375]; FR900359 [PMID 37730182]; N(alpha)-methyl-L-tryptophan [PMID 31054353]; S-(1,2-dichlorovinyl)-L-cysteine [PMID 35811015]; all-trans-retinoic acid [PMID 21934132]; aristolochic acid A [PMID 33212167]; benzo[a]pyrene [PMID 27901495]; bis(2-ethylhexyl) phthalate [PMID 31163220]; bisphenol A [PMID 31601247, 34186270, 37567409]; bleomycin A5 [PMID 21040473]; butanal [PMID 26079696]; cadmium atom [PMID 35301059]; caffeine [PMID 35688186]; calcitriol [PMID 16002434]; cobalt dichloride [PMID 19320972]; copper(II) sulfate [PMID 19549813]; coumarin [PMID 35688186]; cyclosporin A [PMID 20106945, 25562108]; dorsomorphin [PMID 27188386]; entinostat [PMID 27188386].
EHD4 is affected by fulvestrant [PMID 31601247]; glycidyl methacrylate [PMID 36641056]; ivermectin [PMID 32959892]; lead(0) [PMID 19921347]; lipopolysaccharide [PMID 35811015]; methotrexate [PMID 24449571]; methyl methanesulfonate [PMID 23649840]; methylmercury chloride [PMID 27188386]; nickel atom [PMID 24768652, 25583101]; ochratoxin A [PMID 22124623]; ozone [PMID 35430440]; paracetamol [PMID 29067470, 33387578]; perfluorooctanoic acid [PMID 26879310]; phenylmercury acetate [PMID 26272509, 27188386]; sodium arsenite [PMID 30528433]; temozolomide [PMID 31758290]; thimerosal [PMID 27188386]; urethane [PMID 28818685]; valproic acid [PMID 19101580, 23179753, 24383497, 25979313, 26272509, 27188386 and 2 more]; vorinostat [PMID 27188386].